MNXR201818: reaction in the MetaNetX namespace

Reaction: reduced [NADPH--hemoprotein reductase] + proatranorin II + O2 = oxidized [NADPH--hemoprotein reductase] + proatranorin III + 2 H2O
Not balanced or not checked.
Compounds:
- reduced [NADPH--hemoprotein reductase] (MNXM1090405; rheaG:11964)
- proatranorin II (MNXM1377801; chebi:192549), C18H17O8, charge -1, SMILES CC1=CC(OC(=O)C2=C(O)C(CO)=C(O)C=C2C)=C(C)C(O)=C1C(=O)[O-]
- O2 (MNXM735438; chebi:15379), O2, charge 0, SMILES O=O
- oxidized [NADPH--hemoprotein reductase] (MNXM1090406; rheaG:11965)
- proatranorin III (MNXM1377802; chebi:192550), C18H15O8, charge -1, SMILES CC1=CC(OC(=O)C2=C(O)C(C=O)=C(O)C=C2C)=C(C)C(O)=C1C(=O)[O-]
- H2O (WATER; mnx:WATER), H2O, charge 0, SMILES [H]O[H]

The same reaction in each source database:
- Rhea 72923: proatranorin II + reduced [NADPH--hemoprotein reductase] + O2 = proatranorin III + oxidized [NADPH--hemoprotein reductase] + 2 H2O + H(+)
